SNORD3B-1 (Homo sapiens): relations recorded in Comparative Toxicogenomics Database

SNORD3B-1 is affected by Lactic Acid [PMID 30851411]; butanal [PMID 26079696]; dexamethasone [PMID 25047013]; doxorubicin [PMID 29803840]; versicolorin A [PMID 32106047].